Enzyme: KMT2A (lysine methyltransferase 2A)
Organism: Homo sapiens
Source: iPTMnet

Substrates (methylation sites) (1):
- KMT2A (lysine methyltransferase 2A): C3882 (UniProt); PMID 24235145
